Organism: Mus musculus

Ligands in cell-cell communication lists:
- Afp (Alpha-fetoprotein): listed by Yuzwa 2016

Receptor: AFPR